Reaction catalysed:
- 16-hydroxytabersonine + S-adenosyl-L-methionine = 16-methoxytabersonine + S-adenosyl-L-homocysteine + H(+)
Rhea reactions: 16-hydroxytabersonine + S-adenosyl-L-methionine = 16-methoxytabersonine + S-adenosyl-L-homocysteine + H(+) (RHEA:20992)
Pathways recorded on its proteins:
- Alkaloid biosynthesis; vindoline biosynthesis (1)

Swiss-Prot proteins (1 in 1 organisms):
- Catharanthus roseus (Madagascar periwinkle) (Vinca rosea): 16OMT (B0EXJ8)

This is EC 2.1.1.94, tabersonine 16-O-methyltransferase.
Other names: 11-demethyl-17-deacetylvindoline 11-methyltransferase; 11-O-demethyl-17-O-deacetylvindoline O-methyltransferase; S-adenosyl-L-methionine:11-O-demethyl-17-O-deacetylvindoline 11-O-methyltransferase
Class: Transferases (EC 2.-.-.-) > Transferring one-carbon groups (EC 2.1.-.-) > Methyltransferases (EC 2.1.1.-)
Comments:
- Involved in the biosynthesis of vindoline from tabersonine in the Madagascar periwinkle, Catharanthus roseus.
